Reaction: DhaK + 3-hydroxypyruvate + dihydroxyacetone = Enzyme-ligand complex
Not balanced or not checked.
Compounds:
- DhaK (MNXM1137279; sabiorkM:31602)
- 3-hydroxypyruvate (MNXM392; chebi:17180), C3H3O4, charge -1, SMILES O=C([O-])C(=O)CO
- dihydroxyacetone (MNXM460; chebi:16016), C3H6O3, charge 0, SMILES O=C(CO)CO
- Enzyme-ligand complex (MNXM162296; sabiorkM:29030)

The same reaction in each source database:
- SABIO-RK: 3-Hydroxypyruvate + Dihydroxyacetone + DhaK = Enzyme-ligand complex

Names: phosphoenolpyruvate--glycerone phosphotransferase
EC numbers: 2.7.1.121 (phosphoenolpyruvate--glycerone phosphotransferase)
Source identifiers: SABIO-RK 15481
MetaNetX MNXR194920
